OptFlux repository model AraGEM: Limonene and pinene degradation
Organism: Arabidopsis thaliana
11 reactions and 86 genes.

- Perillyl aldehyde + H2O_c + NAD+ -> Perillic acid + NADH + H+_c in the cytosol. aldehyde dehydrogenase, mitochondrial (ALDH3) (EC 1.2.1.3), encoded by ALDH2B7 or ALDH7B4 or ALDH2B4 or ALDH3I1.
- alpha-Pinene + Oxygen_c + H+_c -> Pinocarveol + H2O_c in the cytosol. cytochrome P450, putative (EC 1.14.-.-), encoded by CYP78A8 or CYP86A4 or CYP77B1 or CYP71A18 or CYP71B28 or CYP71B29 or CYP78A5 or CYP71A12 or CYP71A13 or LYC or CYP90D1 or CYP71B16 or CYP71B17 or CYP71B19 or CYP71B21 or CYP71B22 or CYP71B23 or CYP71B3 or CYP71B24 or CYP71B25 or CYP71B4 or CYP71B26 or CYP71B34 or CYP71B35 or CYP71B36 or PAD3 or BR6OX2 or CYP71B38 or BT2 or CYP76G1 or CYP71B5 or CYP71B30P or CYP71B31 or CYP94D2 or DES-1-LIKE or CYP71A19 or CYP71A20 or CYP705A2 or CYP705A3 or CYP82C4 or FAH1 or ROT3 or CYP81H1 or CYP81D5 or CYP81D4 or CYP81D3 or CYP81D2 or CYP81D8 or CYP81F3 or CYP81F4 or CYP91A2 or CYP84A4 or CYP77A9 or CYP77A4 or CPD or CYP78A7 or CYP86B1 or CYP71A15 or CYP71A14 or CYP71B11 or CYP71B12 or CYP71B13 or CYP71B14 or CYP81D1 or BR6OX1 or CYP71A16 or CYP96A4 or LUT2 or CYP81F2 or CYP71B10 or CYP86A1.
- cis-2-Methyl-5-isopropylhexa-2,5-dienoyl-CoA + H2O_c -> 3-Hydroxy-2,6-dimethyl-5-methylene-heptanoyl-CoA in the cytosol. enoyl-CoA hydratase/isomerase family protein (EC 4.2.1.17), encoded by MFP2 or ECHIA or AT4G16800 or AIM1.
- 3-Hydroxy-2,6-dimethyl-5-methylene-heptanoyl-CoA + NAD+ -> 2,6-Dimethyl-5-methylene-3-oxo-heptanoyl-CoA + NADH + H+_c in the cytosol. ketose-bisphosphate aldolase class-II family protein (EC 1.1.-.-), encoded by AT1G18270 or AT3G03330 or IBR1.
- 2,6-Dimethyl-5-methylene-3-oxo-heptanoyl-CoA + CoA_c -> 3-Isopropylbut-3-enoyl-CoA + Propanoyl-CoA in the cytosol. branched chain alpha-keto acid dehydrogenase E2 subunit (din3) (EC 2.3.1.-), encoded by CTF7.
- 3-Isopropylbut-3-enoyl-CoA + H2O_c -> 3-Isopropylbut-3-enoic acid + CoA_c in the cytosol. acyl-CoA thioesterase family protein (EC 3.1.2.-), encoded by FATB or FaTA or AT4G00520.
- trans-2-Methyl-5-isopropylhexa-2,5-dienoyl-CoA + H2O_c -> 3-Hydroxy-2,6-dimethyl-5-methylene-heptanoyl-CoA in the cytosol. enoyl-CoA hydratase/isomerase family protein (EC 4.2.1.17), encoded by MFP2 or ECHIA or AT4G16800 or AIM1.
- Pinocarveol -> Pinocarvone + H+_c in the cytosol. ketose-bisphosphate aldolase class-II family protein (EC 1.1.-.-), encoded by AT1G18270 or AT3G03330 or IBR1.
- 2-Hydroxy-4-isopropenylcyclohexane-1-carboxyl-CoA + Acceptor -> 4-Isopropenyl-2-oxy-cyclohexanecarboxyl-CoA + Reduced acceptor in the cytosol. ketose-bisphosphate aldolase class-II family protein (EC 1.1.-.-), encoded by AT1G18270 or AT3G03330 or IBR1.
- alpha-Pinene + Reduced acceptor -> Myrtenol + H2O_c + Acceptor in the cytosol. cytochrome P450, putative (EC 1.14.-.-), encoded by CYP78A8 or CYP86A4 or CYP77B1 or CYP71A18 or CYP71B28 or CYP71B29 or CYP78A5 or CYP71A12 or CYP71A13 or LYC or CYP90D1 or CYP71B16 or CYP71B17 or CYP71B19 or CYP71B21 or CYP71B22 or CYP71B23 or CYP71B3 or CYP71B24 or CYP71B25 or CYP71B4 or CYP71B26 or CYP71B34 or CYP71B35 or CYP71B36 or PAD3 or BR6OX2 or CYP71B38 or BT2 or CYP76G1 or CYP71B5 or CYP71B30P or CYP71B31 or CYP94D2 or DES-1-LIKE or CYP71A19 or CYP71A20 or CYP705A2 or CYP705A3 or CYP82C4 or FAH1 or ROT3 or CYP81H1 or CYP81D5 or CYP81D4 or CYP81D3 or CYP81D2 or CYP81D8 or CYP81F3 or CYP81F4 or CYP91A2 or CYP84A4 or CYP77A9 or CYP77A4 or CPD or CYP78A7 or CYP86B1 or CYP71A15 or CYP71A14 or CYP71B11 or CYP71B12 or CYP71B13 or CYP71B14 or CYP81D1 or BR6OX1 or CYP71A16 or CYP96A4 or LUT2 or CYP81F2 or CYP71B10 or CYP86A1.
- Myrtenol + Oxygen_c + Acceptor -> Myrtenal + 2 H2O_c + Reduced acceptor in the cytosol. ketose-bisphosphate aldolase class-II family protein (EC 1.1.-.-), encoded by AT1G18270 or AT3G03330 or IBR1.